MNXR146811: formaldehyde glutathione ligase (spontaneous)

Reaction: formaldehyde (MNXM1364673) + glutathione (MNXM490899) = hydroxymethylglutathione (MNXM726279)
Not balanced or not checked.
Compounds:
- formaldehyde (MNXM1364673; chebi:16842), CH2O, charge 0, SMILES [H]C([H])=O
- glutathione (MNXM490899; chebi:57925), C10H16N3O6S, charge -1, SMILES [NH3+][C@@H](CCC(=O)N[C@@H](CS)C(=O)NCC(=O)[O-])C(=O)[O-]
- hydroxymethylglutathione (MNXM726279; seedM:cpd15487)

The same reaction in each source database:
- ModelSEED rxn08463 (formaldehyde glutathione ligase (spontaneous); FALGTHLs): GSH + Formaldehyde = hydroxymethylglutathione
